Pathway figure: A simple decision to move in response to touch reveals basic sensory memory and mechanisms for variable response times
Paper: A simple decision to move in response to touch reveals basic sensory memory and mechanisms for variable response times. Stella Koutsikou, et al. J Physiol. 2018 Dec 15;596(24):6219-6233. PMC6292811, F3

Caption: A, diagram of the touch sensory pathways to the opposite side from the head and trunk skin, and the hindbrain and spinal neurons controlling swimming. Tt, trigeminal touch sensory; RB, Rohon‐Beard touch sensory; DLC, dorsolateral commissural sensory pathway; hexN, hindbrain extension neurons; hdIN, hindbrain descending interneurons; cIN, reciprocal inhibitory commissural interneurons; aIN, recurrent inhibitory ascending interneurons; mn, motoneurons. Red triangles are glutamatergic excitatory synapses. Blue circles are glycinergic inhibitory synapses. Synapses onto a box connect to all neurons in the box. B, recording from a right hdIN where activity in the whole swimming network (seen in left ventral root (VR): green trace) could be initiated by positive current and terminated by negative current into this single neuron. The right hindbrain was transected just caudal to the otic capsules (see Fig. C).
